MNXR118959: carminomycin 4-O-methyltransferase

Reaction: S-adenosyl-L-homocysteine (MNXM1102167) + 2 H(+) (MNXM1) + (13S)-13-dihydrodaunorubicin (MNXM738764) = S-adenosyl-L-methionine (MNXM1363767) + 13-dihydrocarminomycin (MNXM739323)
Mass and charge balanced.
Compounds:
- S-adenosyl-L-homocysteine (MNXM1102167; chebi:57856), C14H20N6O5S, charge 0, SMILES NC1=NC=NC2=C1N=CN2[C@@H]1O[C@H](CSCC[C@H]([NH3+])C(=O)[O-])[C@@H](O)[C@H]1O
- H(+) (MNXM1; mnx:PROTON), H, charge 1, SMILES [H+]
- (13S)-13-dihydrodaunorubicin (MNXM738764; chebi:31031), C27H31NO10, charge 0, SMILES COC1=C2C(=O)C3=C(O)C4=C(C[C@@](O)([C@H](C)O)C[C@@H]4O[C@H]4C[C@H](N)[C@H](O)[C@H](C)O4)C(O)=C3C(=O)C2=CC=C1
- S-adenosyl-L-methionine (MNXM1363767; chebi:59789), C15H23N6O5S, charge 1, SMILES C[S+](CC[C@H]([NH3+])C(=O)[O-])C[C@H]1O[C@@H](N2C=NC3=C2N=CN=C3N)[C@H](O)[C@@H]1O
- 13-dihydrocarminomycin (MNXM739323; chebi:140330), C26H30NO10, charge 1, SMILES C[C@@H]1O[C@@H](O[C@H]2C[C@](O)([C@@H](C)O)CC3=C2C(O)=C2C(=O)C4=C(O)C=CC=C4C(=O)C2=C3O)C[C@H]([NH3+])[C@@H]1O
EC numbers: 2.1.1.292 (carminomycin 4-O-methyltransferase)

The same reaction in each source database:
- MetaCyc RXN-14833: S-adenosyl-L-methionine + 13-dihydrocarminomycin => 13-dihydrodaunorubicin + S-adenosyl-L-homocysteine + H+
- ModelSEED rxn44833: S-Adenosyl-L-methionine + 13-Dihydrocarminomycin = S-Adenosyl-homocysteine + H+ + 13-Dihydrodaunorubicin
